Reaction: 2-dehydro-L-idonate (MNXM2177) + NADPH (MNXM738702) = 2-dehydro-D-gluconate (MNXM582) + NADP(+) (MNXM5)
Not balanced or not checked.
Compounds:
- 2-dehydro-L-idonate (MNXM2177; chebi:36602), C6H9O7, charge -1, SMILES O=C([O-])C(=O)[C@@H](O)[C@H](O)[C@@H](O)CO
- NADPH (MNXM738702; chebi:57783), C21H26N7O17P3, charge -4, SMILES NC(=O)C1=CN([C@@H]2O[C@H](COP(=O)([O-])OP(=O)([O-])OC[C@H]3O[C@@H](N4C=NC5=C4N=CN=C5N)[C@H](OP(=O)([O-])[O-])[C@@H]3O)[C@@H](O)[C@H]2O)C=CC1
- 2-dehydro-D-gluconate (MNXM582; chebi:16808), C6H9O7, charge -1, SMILES O=C([O-])C(=O)[C@@H](O)[C@H](O)[C@H](O)CO
- NADP(+) (MNXM5; chebi:58349), C21H25N7O17P3, charge -3, SMILES NC(=O)C1=CC=C[N+]([C@@H]2O[C@H](COP(=O)([O-])OP(=O)([O-])OC[C@H]3O[C@@H](N4C=NC5=C4N=CN=C5N)[C@H](OP(=O)([O-])[O-])[C@@H]3O)[C@@H](O)[C@H]2O)=C1

The same reaction in each source database:
- SABIO-RK: NADP+ + 2-Dehydro-D-gluconate = H+ + NADPH + 2-Dehydro-L-idonate

Names: 2,5-didehydrogluconate reductase (2-dehydro-L-gulonate-forming)
EC numbers: 1.1.1.346 (2,5-didehydrogluconate reductase (2-dehydro-L-gulonate-forming))
Source identifiers: SABIO-RK 5414
MetaNetX MNXR132737
